TGFBR1 (transforming growth factor beta receptor 1)
Homo sapiens, CollecTRI2

Regulator class: candidate transcription cofactor
Content: signed links from curated resources and from text mining of abstracts (ExTRI2); counts in brackets are statements of an increase or a decrease

Activated targets (171):
- VIM: ExTRI2; PMID 27551760, 32099387
- MMP9: ExTRI2 (8 up, 0 down); PMID 17072348, 24658161, 28432277, 26583432, 19531654, 31831717
- NGF: ExTRI2 (9 up, 0 down); PMID 19639490, 25529198, 31077183, 36139373
- SMO: ExTRI2; PMID 29066540
- PGF: ExTRI2 (2 up, 0 down); PMID 12384983, 26090865
- TGFB3: ExTRI2 (2 up, 0 down); PMID 23968981, 19432813
- MAPK1: ExTRI2 (2 up, 0 down); PMID 18316594, 25720380
- AREG: ExTRI2; PMID 27267807
- FAP: ExTRI2 (2 up, 0 down); PMID 33494271, 26319660
- GJA1: ExTRI2 (3 up, 0 down); PMID 26202915, 30118696, 20140368
- MKI67: ExTRI2; PMID 29221447
- CHAC1: ExTRI2; PMID 35202887
- LMO1: ExTRI2; PMID 30321496
- ACVR1C: ExTRI2; PMID 10652350
- CCN4: ExTRI2; PMID 32896021
- GJA4: ExTRI2; PMID 12384983
- NT5E: ExTRI2; PMID 30301599
- LGALS1: ExTRI2; PMID 16900348
- SMAD3 (SMAD family member 3): ExTRI2 (14 up, 1 down); PMID 28518142, 28432277, 16362038, 32063363, 30298006, 19214138, 23781022, 36889311 and 10 more
- GPX1: ExTRI2 (2 up, 0 down); PMID 22307228
- CA9: ExTRI2; PMID 31339433
- MMP2: ExTRI2 (9 up, 0 down); PMID 34432647, 21629263, 28432277, 26583432, 27693460, 26305619, 7209389
- XYLT1: ExTRI2 (4 up, 0 down); PMID 32920014, 23747722, 17635914
- ADAMTS4: ExTRI2 (2 up, 0 down); PMID 36775566, 34718343
- HOXC10: ExTRI2; PMID 16845371
- EIF2AK3: ExTRI2; PMID 34458250
- JAG1: ExTRI2 (4 up, 0 down); PMID 20169621, 35992379, 30075174
- TGFB1: ExTRI2 (11 up, 0 down); PMID 21030067, 32295224, 31170244, 19432813, 24691207, 15162539, 34967706, 20144876 and 4 more
- WNT1: ExTRI2; PMID 24912677
- CHST3: ExTRI2 (2 up, 0 down); PMID 32920014
- CDK5: ExTRI2 (2 up, 0 down); PMID 23668392, 24768698
- VEGFC: ExTRI2 (5 up, 0 down); PMID 29995950, 23990681, 22258325
- GADD45B: ExTRI2 (3 up, 0 down); PMID 15546867, 31043581
- NOS3: ExTRI2 (3 up, 1 down); PMID 24771066, 17058229, 15819614
- DCTN6: ExTRI2; PMID 24161934
- MYCN: ExTRI2; PMID 30321496
- FN1: ExTRI2 (11 up, 1 down); PMID 28632033, 17347580, 16384967, 18316594, 29921235, 32062358, 18333754, 23670276 and 7 more
- FOS: ExTRI2; PMID 24859199
- MAPK14: ExTRI2 (5 up, 1 down); PMID 31200471, 15546867, 25103110, 31144525, 12065755, 21625229
- TNC: ExTRI2; PMID 31857695, 18433744
- MXRA5 (matrix remodeling associated 5): ExTRI2; PMID 27599751
- MAPK3: ExTRI2; PMID 25720380
- COL4A2: ExTRI2; PMID 26310581
- MYC: ExTRI2 (2 up, 0 down); PMID 25918253, 17545585
- CDH5: ExTRI2 (4 up, 0 down); PMID 20386594, 29193726, 27693460, 36092732
- EDN1 (endothelin 1): ExTRI2 (6 up, 0 down); PMID 17376964, 16740983, 22736605, 31747868
- ACVRL1: ExTRI2 (2 up, 0 down); PMID 26720610, 24053899, 18029401
- ASAH1: ExTRI2; PMID 25942476
- FBLN1: ExTRI2; PMID 21267002
- RGMA: ExTRI2; PMID 29396549
- ALDH1A1: ExTRI2; PMID 28865486
- TWIST1: ExTRI2 (2 up, 0 down); PMID 22905131, 31411795, 28337662
- PLAU (plasminogen activator, urokinase): ExTRI2 (2 up, 0 down); PMID 21798735, 15498571
- MMP14: ExTRI2; PMID 7209389
- GPR50: ExTRI2; PMID 29572483
- PAWR: ExTRI2; PMID 24503536
- CTSK: ExTRI2; PMID 7209389
- CD86 (CD86 molecule): ExTRI2; PMID 17473921
- FURIN: ExTRI2 (4 up, 0 down); PMID 35746781, 31336100, 28484053
- ZEB1: ExTRI2; PMID 27105506, 22905131
- CDH2: ExTRI2 (5 up, 0 down); PMID 34829800, 21375457, 25105734, 34093853, 29416020
- RAC1: ExTRI2 (3 up, 0 down); PMID 23781022, 33741342, 17407446
- WNT3: ExTRI2; PMID 28337662
- CCND2: ExTRI2; PMID 34440873
- VEGFA: ExTRI2 (12 up, 1 down); PMID 31996061, 19506300, 21765215, 31662989, 30075174, 28978530, 26090865, 25165192 and 3 more
- TAGLN: ExTRI2 (3 up, 0 down); PMID 18245174, 37294792, 12384983
- PRG4: ExTRI2 (3 up, 0 down); PMID 28716756
- ACTA2: ExTRI2 (4 up, 3 down); PMID 37743142, 35188441, 21984393, 36634838, 32702244, 18029401, 31475485
- POU3F1: ExTRI2; PMID 14980385
- PMEPA1: ExTRI2 (2 up, 0 down); PMID 20610632, 20129061
- FSTL3: ExTRI2; PMID 33195207
- MIB1: ExTRI2; PMID 15355909
- ENG: ExTRI2 (2 up, 0 down); PMID 21146604, 12015308, 20042635, 25103110, 19736306
- LTBP1: ExTRI2; PMID 12384983
- PDLIM5 (PDZ and LIM domain 5): ExTRI2; PMID 29476834
- IL37: ExTRI2; PMID 37690572
- PAK1: ExTRI2; PMID 23781022
- TNN: ExTRI2; PMID 25868708
- CXCR4: ExTRI2 (2 up, 0 down); PMID 23813475, 17332363
- BGN: ExTRI2 (3 up, 0 down); PMID 15546867
- IL11: ExTRI2; PMID 17332363
- COL4A3: ExTRI2; PMID 12164872
- CD274: ExTRI2 (2 up, 0 down); PMID 35626102, 28605599
- IGFBP7: ExTRI2 (2 up, 0 down); PMID 18711401
- PDCD1: ExTRI2; PMID 28605599
- KIT (KIT proto-oncogene, receptor tyrosine kinase): ExTRI2; PMID 32670280
- HIF1A (hypoxia inducible factor 1 subunit alpha): ExTRI2 (2 up, 0 down); PMID 31339433, 21209004
- NOX4: ExTRI2 (4 up, 1 down); PMID 36836072, 25595661, 31914694, 17407446
- CDKN1A: ExTRI2 (4 up, 0 down); PMID 25714018, 36791912, 17596875, 25483191, 22710195, 35671788
- MYOG: ExTRI2; PMID 24691207
- SPP1: ExTRI2; PMID 17332363
- ACAN: ExTRI2 (2 up, 0 down); PMID 19494318, 26165845
- PTGS2: ExTRI2 (3 up, 0 down); PMID 24712567, 28779848, 23412109
- FGF3: ExTRI2; PMID 21402782
- VEGFD: ExTRI2; PMID 33545359
- ID1: ExTRI2 (2 up, 1 down); PMID 27048361, 26956045, 30914160, 19494318
- FOXO1: ExTRI2 (3 up, 1 down); PMID 34419603, 28049660, 38007853
- SNAI1: ExTRI2 (8 up, 0 down); PMID 21288898, 21629263, 29462303, 20631156, 20854793, 22905131, 29193726, 26305619
- SFTPB: ExTRI2; PMID 12161428
- BDKRB1: ExTRI2 (2 up, 0 down); PMID 31309451
- TIMP1: ExTRI2 (2 up, 0 down); PMID 21465486
- ITGB1 (integrin subunit beta 1): ExTRI2 (2 up, 0 down); PMID 30973698, 19115199, 9950213
- TLR4: ExTRI2; PMID 27174187
- TMPRSS11D: ExTRI2; PMID 17601799
- PARD6A: ExTRI2; PMID 32887692
- LMCD1: ExTRI2; PMID 36103378
- MMP20 (matrix metallopeptidase 20): ExTRI2 (3 up, 0 down); PMID 19462458
- MIRLET7I: ExTRI2; PMID 32274860
- PLAUR: ExTRI2; PMID 31955434
- SRPX2: ExTRI2; PMID 34093874
- NRP2: ExTRI2; PMID 24121493
- SERPINE1: ExTRI2, SIGNOR (21 up, 1 down); PMID 28520219, 30959909, 22610405, 33425488, 19267544, 19147015, 35122536, 15775675 and 15 more
- PRKCA: ExTRI2; PMID 20172950
- KLF2: ExTRI2 (3 up, 0 down); PMID 21604321, 23968981
- HES1: ExTRI2; PMID 20147383
- CHSY1: ExTRI2; PMID 34982346
- CCN2: ExTRI2 (26 up, 0 down); PMID 20924066, 22099397, 17197570, 17657819, 27530347, 22415218, 24005672, 32041253 and 12 more
- COL4A1: ExTRI2; PMID 26310581
- HEPHL1: ExTRI2; PMID 21593157
- SMAD7: ExTRI2 (2 up, 0 down); PMID 25483191, 25103110, 22624557
- GP2: ExTRI2; PMID 37807915
- CDKN1B: ExTRI2; PMID 36791912
- ACP5 (acid phosphatase 5, tartrate resistant): ExTRI2; PMID 7209389
- MMP13: ExTRI2 (5 up, 3 down); PMID 26884962, 29992982, 33118211, 19494318, 15084595, 32855718, 7209389, 16407850 and 1 more
- PDGFB: ExTRI2; PMID 22885106
- NOS2: ExTRI2; PMID 20607716
- PDPN: ExTRI2 (3 up, 0 down); PMID 22840788, 18158922, 21385358
- SLC2A1: ExTRI2; PMID 31339433
- ITGAE: ExTRI2 (2 up, 1 down); PMID 25909459, 27650547, 28931816
- ACTA1: ExTRI2 (9 up, 0 down); PMID 37313731, 32007501, 28632033, 20628268, 37294792, 35993367, 26884962, 20061511 and 1 more
- MAP3K7: ExTRI2 (2 up, 1 down); PMID 27048361, 18758450, 31144525
- CCNA2: ExTRI2 (2 up, 0 down); PMID 24567145, 31170244
- COL1A1: ExTRI2 (2 up, 0 down); PMID 32041253, 32996643
- XIAP: ExTRI2; PMID 27048361
- RHOA: ExTRI2 (3 up, 0 down); PMID 18316594, 19079344
- PTK2: ExTRI2 (2 up, 0 down); PMID 28360109, 28213973
- SMAD4: ExTRI2 (3 up, 0 down); PMID 31144525, 34514657, 30336139
- TGFBR2: ExTRI2 (2 up, 1 down); PMID 25882708, 35028925, 22314103, 15162539
- FGF9: ExTRI2; PMID 21402782
- LOX: ExTRI2 (2 up, 0 down); PMID 26185036, 27530347, 27335131
- CSRP2: ExTRI2; PMID 16735029
- SLC39A8: ExTRI2 (2 up, 0 down); PMID 35008873
- SMURF2: ExTRI2; PMID 15862290
- WNT3A: ExTRI2; PMID 33243628
- PPP3CA: ExTRI2; PMID 27604902
- NPPC: ExTRI2; PMID 36834527
- BCL2L1 (BCL2 like 1): ExTRI2; PMID 26956045
- BMPR1B: ExTRI2; PMID 17381068
- SNAI2: ExTRI2 (3 up, 0 down); PMID 20854793, 22905131, 29193726, 33298462
- VCAN: ExTRI2; PMID 21056957
- APP: ExTRI2; PMID 32522344
- HRAS (HRas proto-oncogene, GTPase): ExTRI2; PMID 20884686
- COL1A2: ExTRI2; PMID 10797313
- BMP4: ExTRI2; PMID 24912677, 18572160
- CASP3 (caspase 3): ExTRI2; PMID 25192897
- SMAD2: ExTRI2 (17 up, 1 down); PMID 28518142, 31545479, 28432277, 19270180, 17893910, 9346908, 31200471, 30298006 and 14 more
- CDK5R1: ExTRI2; PMID 24768698
- HAS2 (hyaluronan synthase 2): ExTRI2; PMID 23782946
- EGR1: ExTRI2; PMID 26922429
- CTNNB1: ExTRI2 (3 up, 0 down); PMID 29788434, 32063363
- FOXL2: ExTRI2; PMID 36424497
- MCAM: ExTRI2 (2 up, 0 down); PMID 34662464
- CYBB: ExTRI2; PMID 35015859, 17407446
- F2RL1: ExTRI2 (2 up, 0 down); PMID 31434318
- COL2A1: ExTRI2; PMID 30959909
- CHST11: ExTRI2; PMID 34982346
- PSG9: ExTRI2; PMID 33377651
- ELN (elastin): ExTRI2 (2 up, 0 down); PMID 8764225, 21267002
- IGKV3D-20: ExTRI2; PMID 19913614, 20129924
- PTHLH: ExTRI2 (2 up, 0 down); PMID 9916131, 17332363
- TGFBI: ExTRI2; PMID 12384983

Repressed targets (87):
- ACE (angiotensin I converting enzyme): ExTRI2; PMID 27739498
- ADH1A (alcohol dehydrogenase 1A (class I), alpha polypeptide): ExTRI2; PMID 20129692
- AGR2 (anterior gradient 2, protein disulphide isomerase family member): ExTRI2; PMID 25871396
- ALPP (alkaline phosphatase, placental): ExTRI2; PMID 21236710
- ARHGAP5 (Rho GTPase activating protein 5): ExTRI2 (1 up, 1 down); PMID 18316594
- ARHGEF2 (Rho/Rac guanine nucleotide exchange factor 2): ExTRI2; PMID 25143398
- ASIC3 (acid sensing ion channel subunit 3): ExTRI2; PMID 18466073
- ATL1 (atlastin GTPase 1): ExTRI2; PMID 35202887
- B2M (beta-2-microglobulin): ExTRI2; PMID 26983758
- BCL2 (BCL2 apoptosis regulator): ExTRI2 (1 up, 2 down); PMID 19270180
- BIRC5 (baculoviral IAP repeat containing 5): ExTRI2; PMID 22859719
- BMI1 (BMI1 proto-oncogene, polycomb ring finger): ExTRI2; PMID 28865486
- CCL2 (C-C motif chemokine ligand 2): ExTRI2 (1 up, 1 down); PMID 33923651, 24184998
- CCL5 (C-C motif chemokine ligand 5): ExTRI2; PMID 20429874
- CCN3 (cellular communication network factor 3): ExTRI2; PMID 31170244
- CCND1 (cyclin D1): ExTRI2; PMID 25622187, 19147584
- CD44 (CD44 molecule (IN blood group)): ExTRI2; PMID 28865486
- CDH1 (cadherin 1): ExTRI2 (1 up, 3 down); PMID 19288218, 21798735, 31411795, 20025777, 27096107
- CDH16 (cadherin 16): ExTRI2; PMID 20025777
- CFLAR (CASP8 and FADD like apoptosis regulator): ExTRI2 (0 up, 2 down); PMID 19270180
- CGB5 (chorionic gonadotropin subunit beta 5): ExTRI2; PMID 37480123
- CLDN2 (claudin 2): ExTRI2; PMID 36961882
- CLDN3 (claudin 3): ExTRI2; PMID 19319146
- CLDN5 (claudin 5): ExTRI2 (0 up, 3 down); PMID 26090865, 12384983, 19319146
- CMPK1 (cytidine/uridine monophosphate kinase 1): ExTRI2; PMID 28414100
- CNN1 (calponin 1): ExTRI2; PMID 31475485
- COL5A1 (collagen type V alpha 1 chain): ExTRI2; PMID 29568948
- CXCR3 (C-X-C motif chemokine receptor 3): ExTRI2; PMID 32273499
- CYP17A1 (cytochrome P450 family 17 subfamily A member 1): ExTRI2 (0 up, 3 down); PMID 19701832, 36356855
- CYP19A1 (cytochrome P450 family 19 subfamily A member 1): ExTRI2 (1 up, 3 down); PMID 34239360, 20003198, 28250236
- DHODH (dihydroorotate dehydrogenase (quinone)): ExTRI2; PMID 35202887
- EGFR (epidermal growth factor receptor): ExTRI2 (1 up, 1 down); PMID 22473997, 25723392
- EOMES (eomesodermin): ExTRI2; PMID 24127404
- EPAS1 (endothelial PAS domain protein 1): ExTRI2 (1 up, 1 down); PMID 31339433, 34724959
- EPO (erythropoietin): ExTRI2 (0 up, 2 down); PMID 34724959
- EREG (epiregulin): ExTRI2; PMID 37972575
- ESR1 (estrogen receptor 1): ExTRI2; PMID 32313843
- FGF10 (fibroblast growth factor 10): ExTRI2 (1 up, 2 down); PMID 24770950, 23841093, 21402782
- FGF7 (fibroblast growth factor 7): ExTRI2; PMID 23841093
- FXYD3 (FXYD domain containing ion transport regulator 3): ExTRI2; PMID 21372379
- GATA6 (GATA binding protein 6): ExTRI2 (1 up, 1 down); PMID 21127043
- GPX4 (glutathione peroxidase 4): ExTRI2; PMID 35202887
- GUCY1A1 (guanylate cyclase 1 soluble subunit alpha 1): ExTRI2; PMID 30260287
- HBEGF (heparin binding EGF like growth factor): ExTRI2; PMID 37972575
- ICAM1 (intercellular adhesion molecule 1): ExTRI2; PMID 34265344
- ID4 (inhibitor of DNA binding 4): ExTRI2; PMID 36263050
- IFNG (interferon gamma): ExTRI2 (0 up, 2 down); PMID 32670280, 26138704
- IL12RB2 (interleukin 12 receptor subunit beta 2): ExTRI2; PMID 32670280
- IL13RA2 (interleukin 13 receptor subunit alpha 2): ExTRI2 (1 up, 1 down); PMID 30805303, 23421960
- IL1B (interleukin 1 beta): ExTRI2; PMID 37972575
- IL34 (interleukin 34): ExTRI2; PMID 27865758
- IRF4 (interferon regulatory factor 4): ExTRI2; PMID 38007853
- ITGAM (integrin subunit alpha M): ExTRI2; PMID 28931816
- ITGB5 (integrin subunit beta 5): ExTRI2; PMID 12384983
- KLF4 (KLF transcription factor 4): ExTRI2 (1 up, 1 down); PMID 32065217
- KLRC1 (killer cell lectin like receptor C1): ExTRI2; PMID 32806028
- KLRK1 (killer cell lectin like receptor K1): ExTRI2; PMID 32806028
- LEP (leptin): ExTRI2 (0 up, 2 down); PMID 22087763
- LSR (lipolysis stimulated lipoprotein receptor): ExTRI2; PMID 36961882, 31650247
- MIR145 (microRNA 145): ExTRI2; PMID 29156696
- MIR29A (microRNA 29a): ExTRI2; PMID 27335131
- MMP1 (matrix metallopeptidase 1): ExTRI2 (1 up, 3 down); PMID 37569556, 36308873, 31215762, 16407850
- MMP3 (matrix metallopeptidase 3): ExTRI2; PMID 29212264
- MYH11 (myosin heavy chain 11): ExTRI2; PMID 31475485
- NPNT (nephronectin): ExTRI2 (0 up, 2 down); PMID 22842459
- NR4A1 (nuclear receptor subfamily 4 group A member 1): ExTRI2; PMID 25140527
- NR5A2 (nuclear receptor subfamily 5 group A member 2): ExTRI2; PMID 28250236
- OCLN (occludin): ExTRI2; PMID 19319146
- PPARG (peroxisome proliferator activated receptor gamma): ExTRI2; PMID 21926264
- PTH1R (parathyroid hormone 1 receptor): ExTRI2 (2 up, 1 down); PMID 7209389, 32282961
- PTPRC (protein tyrosine phosphatase receptor type C): ExTRI2 (0 up, 5 down); PMID 11306584, 16001081, 18719244, 17664280
- PTX3 (pentraxin 3): ExTRI2 (0 up, 4 down); PMID 25641196, 29462303
- RUNX2 (RUNX family transcription factor 2): ExTRI2 (1 up, 2 down); PMID 21236710, 35565907
- SKIL (SKI like proto-oncogene): ExTRI2; PMID 23872350
- SLC7A11 (solute carrier family 7 member 11): ExTRI2; PMID 35202887
- SOST (sclerostin): ExTRI2 (1 up, 1 down); PMID 22155511, 33022131
- STAR (steroidogenic acute regulatory protein): ExTRI2 (0 up, 7 down); PMID 26393302, 25140399, 35183204, 26001835
- STAT3 (signal transducer and activator of transcription 3): ExTRI2 (0 up, 2 down); PMID 28737766
- TIMP3 (TIMP metallopeptidase inhibitor 3): ExTRI2 (1 up, 1 down); PMID 29456135, 32855718, 18433744
- TJP1 (tight junction protein 1): ExTRI2; PMID 19319146
- TRPM4 (transient receptor potential cation channel subfamily M member 4): ExTRI2; PMID 25909699
- VCAM1 (vascular cell adhesion molecule 1): ExTRI2; PMID 34265344
- VPS13A (vacuolar protein sorting 13 homolog A): ExTRI2; PMID 35202887
- VTCN1 (V-set domain containing T cell activation inhibitor 1): ExTRI2; PMID 27383830
- VWF (von Willebrand factor): ExTRI2; PMID 26090865
- XYLT2 (xylosyltransferase 2): ExTRI2; PMID 23747722
- ZNF580 (zinc finger protein 580): ExTRI2; PMID 24771066

Targets with no sign in the literature, given a positive sign by the database's default rules (31):
- PLOD1 (procollagen-lysine,2-oxoglutarate 5-dioxygenase 1): ExTRI2; PMID 26185036
- BMP2 (bone morphogenetic protein 2): ExTRI2; PMID 18572160
- TNF (tumor necrosis factor): ExTRI2; PMID 18252868
- MSX1 (msh homeobox 1): ExTRI2; PMID 18572160
- CD24 (CD24 molecule): ExTRI2; PMID 28418843
- ROBO4 (roundabout guidance receptor 4): ExTRI2; PMID 36634143
- HSPA7 (heat shock protein family A (Hsp70) member 7 (pseudogene)): ExTRI2; PMID 22402626
- S1PR1 (sphingosine-1-phosphate receptor 1): ExTRI2; PMID 29896238
- GSC (goosecoid homeobox): ExTRI2; PMID 18572160
- LIMK2 (LIM domain kinase 2): ExTRI2; PMID 15647284
- IL33 (interleukin 33): ExTRI2; PMID 26252049
- NORAD (non-coding RNA activated by DNA damage): ExTRI2; PMID 33857357
- JUN (Jun proto-oncogene, AP-1 transcription factor subunit): ExTRI2; PMID 25483191
- EEF1A1 (eukaryotic translation elongation factor 1 alpha 1): ExTRI2; PMID 20832312, 21776411
- MIR124-3 (microRNA 124-3): ExTRI2; PMID 31878829
- TNFRSF10A (TNF receptor superfamily member 10a): ExTRI2; PMID 27492861
- ALX4 (ALX homeobox 4): ExTRI2; PMID 18572160
- RBPMS (RNA binding protein, mRNA processing factor): ExTRI2; PMID 27688842
- LHX9 (LIM homeobox 9): ExTRI2; PMID 31788020
- NFE2L2 (NFE2 like bZIP transcription factor 2): ExTRI2; PMID 35202887
- NOX1 (NADPH oxidase 1): ExTRI2; PMID 17407446
- CAMP (cathelicidin antimicrobial peptide): ExTRI2; PMID 25458314
- HAMP (hepcidin antimicrobial peptide): ExTRI2; PMID 27129231
- AXIN2 (axin 2): ExTRI2; PMID 29409120
- TGFBR3 (transforming growth factor beta receptor 3): ExTRI2; PMID 18299279
- PAX9 (paired box 9): ExTRI2; PMID 18572160
- PLOD2 (procollagen-lysine,2-oxoglutarate 5-dioxygenase 2): ExTRI2; PMID 26185036
- TNNT1 (troponin T1, slow skeletal type): ExTRI2; PMID 22136666
- EDA (ectodysplasin A): ExTRI2; PMID 29506626
- NR5A1 (nuclear receptor subfamily 5 group A member 1): ExTRI2; PMID 28250236
- SMAD9 (SMAD family member 9): ExTRI2; PMID 10814522
